ESPL1: innate immunity interactions
Curated in InnateDB. Organism: Homo sapiens.

- Phosphorylation of ESPL1 by ATM (phosphorylation reaction; ATM as enzyme, ESPL1 as enzyme target). in-gel kinase assay, PMID 10608806